MNXR163078: Transport of TrpLys, Extracellular

Reaction: PMF [side 1] + Tryptophanyl-Lysine [side 1] = PMF [side 2] + Tryptophanyl-Lysine [side 2]
Mass and charge balanced. Transport between compartments.
Compounds:
- PMF (MNXM01; mnx:PMF), H, charge 1, SMILES [H+]
- Tryptophanyl-Lysine (MNXM744941; biggM:trplys), C17H25N4O3, charge 1, SMILES N[C@H](CC1=CNC2=C1C=CC=C2)C(=O)N[C@@H](CCCC[NH3+])C(=O)O

The same reaction in each source database:
- BiGG TRPLYSt (Transport of TrpLys, Extracellular): H+ [cytosol] + Tryptophanyl-Lysine [cytosol] = H+ [extracellular] + Tryptophanyl-Lysine [extracellular]
- VMH TRPLYSt: h [extracellular] + Tryptophanyl-Lysine [extracellular] => h [cytosol] + Tryptophanyl-Lysine [cytosol]
